TRF2-Rap1 complex II

Organism: Homo sapiens

Subunits:
Protection of telomeres protein 1 (POT1, UniProt Q9NUX5). Component of the telomerase ribonucleoprotein (RNP) complex that is essential for the replication of chromosome termini. Is a component of the double-stranded telomeric DNA-binding TRF1 complex which is involved in the regulation of telomere length by cis-inhibition of telomerase. Also acts as a single-stranded telomeric DNA-binding protein and thus may act as a downstream effector of the TRF1 complex and may transduce information about telomere maintenance and/or length to the telomere terminus. Component of the shelterin complex (telosome) that is involved in the regulation of telomere length and protection. Shelterin associates with arrays of double-stranded TTAGGG repeats added by telomerase and protects chromosome ends; without its protective activity, telomeres are no longer hidden from the DNA damage surveillance and chromosome ends are inappropriately processed by DNA repair pathways. Binds to two or more telomeric single-stranded 5'-TTAGGG-3' repeats (G-strand) and with high specificity to a minimal telomeric single-stranded 5'-TAGGGTTAG-3' sequence. Binds telomeric single-stranded sequences internally or at proximity of a 3'-end. Its activity is TERT dependent but it does not increase TERT activity by itself. In contrast, the ACD-POT1 heterodimer enhances telomere elongation by increasing telomerase processivity.
Telomeric repeat-binding factor 2 (TERF2, UniProt Q15554). Binds the telomeric double-stranded 5'-TTAGGG-3' repeat and plays a central role in telomere maintenance and protection against end-to-end fusion of chromosomes. In addition to its telomeric DNA-binding role, required to recruit a number of factors and enzymes required for telomere protection, including the shelterin complex, TERF2IP/RAP1 and DCLRE1B/Apollo. Component of the shelterin complex (telosome) that is involved in the regulation of telomere length and protection. Shelterin associates with arrays of double-stranded 5'-TTAGGG-3' repeats added by telomerase and protects chromosome ends; without its protective activity, telomeres are no longer hidden from the DNA damage surveillance and chromosome ends are inappropriately processed by DNA repair pathways. Together with DCLRE1B/Apollo, plays a key role in telomeric loop (T loop) formation by generating 3' single-stranded overhang at the leading end telomeres: T loops have been proposed to protect chromosome ends from degradation and repair. Required both to recruit DCLRE1B/Apollo to telomeres and activate the exonuclease activity of DCLRE1B/Apollo. Preferentially binds to positive supercoiled DNA. Together with DCLRE1B/Apollo, required to control the amount of DNA topoisomerase (TOP1, TOP2A and TOP2B) needed for telomere replication during fork passage and prevent aberrant telomere topology. Recruits TERF2IP/RAP1 to telomeres, thereby participating in to repressing homology-directed repair (HDR), which can affect telomere length.
Telomeric repeat-binding factor 2-interacting protein 1 (TERF2IP, UniProt Q9NYB0). Acts both as a regulator of telomere function and as a transcription regulator. Involved in the regulation of telomere length and protection as a component of the shelterin complex (telosome). In contrast to other components of the shelterin complex, it is dispensible for telomere capping and does not participate in the protection of telomeres against non-homologous end-joining (NHEJ)-mediated repair. Instead, it is required to negatively regulate telomere recombination and is essential for repressing homology-directed repair (HDR), which can affect telomere length. Does not bind DNA directly: recruited to telomeric double-stranded 5'-TTAGGG-3' repeats via its interaction with TERF2. Independently of its function in telomeres, also acts as a transcription regulator: recruited to extratelomeric 5'-TTAGGG-3' sites via its association with TERF2 or other factors, and regulates gene expression. When cytoplasmic, associates with the I-kappa-B-kinase (IKK) complex and acts as a regulator of the NF-kappa-B signaling by promoting IKK-mediated phosphorylation of RELA/p65, leading to activate expression of NF-kappa-B target genes.
TERF1-interacting nuclear factor 2 (TINF2, UniProt Q9BSI4). Component of the shelterin complex (telosome) that is involved in the regulation of telomere length and protection. Shelterin associates with arrays of double-stranded TTAGGG repeats added by telomerase and protects chromosome ends; without its protective activity, telomeres are no longer hidden from the DNA damage surveillance and chromosome ends are inappropriately processed by DNA repair pathways. Plays a role in shelterin complex assembly. Isoform 1 may have additional role in tethering telomeres to the nuclear matrix.